Organism: Homo sapiens
Modification: cleavage

Substrates and sites (the sources may list a subunit or partner of the modifying enzyme):
- C2: Ser20 [SIGNOR; PMID 11907111]; Arg243 [SIGNOR; PMID 11907111]
- C4A: Arg679 [SIGNOR; PMID 17204478]; Arg756 [SIGNOR; PMID 17204478]; Gly1446 [SIGNOR; PMID 17204478]
- C4B+2: Arg679 [SIGNOR; PMID 17204478]; Arg756 [SIGNOR; PMID 17204478]; Gly1446 [SIGNOR; PMID 17204478]

Enzyme: MASP2
Protein name: Mannan-binding lectin serine protease 2